Organism: Homo sapiens

Regulation collected from pathway and interaction resources:
- MYC (Myc proto-oncogene protein) activates [this gene product] [SPIKE; PMID 17093053]
- Signalling regulators without a cited paper, each activates [this gene product]: JUN, NFKB1 [KEGG]
- FOXP3 (Forkhead box protein P3) regulates transcription of [this gene product] [HTRIdb; PMID 20554955]
- Transcription factors without a cited paper, each regulates transcription of [this gene product]: ETS1, FOS [KEGG, PAZAR, DoRothEA confidence D]
- Binding partners, no direction known: CEBPB [KEGG]; IRF5 [KEGG]; JUN [KEGG]; MYC [KEGG]; NFKB1 [KEGG]

Intercellular roles and location: intracellular, transmembrane, transmembrane predicted

Target: NAA25
Identifier: Q14CX7
Protein name: N-alpha-acetyltransferase 25, NatB auxiliary subunit